Pathway figure: Schematic interpretation of the importance of dynorphins under physiological and pathophysiological processes in the cardiovascular system
Paper: Dynorphins in Development and Disease: Implications for Cardiovascular Disease. Cody Cissom, et al. Curr Mol Med. ;20(4):259-274. PMC7457512, F2
Possible Homo sapiens genes, matched automatically to the figure's text: CRH, SOCS1, PRRT2, PRKCA, PRKCB, PRKCD, PRKCE, PRKCG, PRKCH, PRKCI, PRKCQ, PRKCZ, PRKD3, IGF1, TFPI, ATP1A1, ATP1A2, ATP1A3, ATP1A4, ATP1B1, ATP1B2, ATP1B3, ATP1B4, DNAH8, ATP2A2

Caption: Schematic interpretation of the importance of dynorphins under physiological and pathophysiological processes in the cardiovascular system. Dynorphin fragments (Dyn A 1–17, Dyn A 1–13, and Dyn B 1–13) are involved in the regulation of tissues within the CV system. Panel A. Dynorphin A is cardioprotective. Dyn A 1–17 and Dyn A 1–13 dampen the sympathetic-induced increases in blood pressure and heart rate. Dyn deficient mice exhibit increased sympathetic activation. Lack of Dyn causes reduced IGF-1, T4, and free fatty acid levels. IGF-1 is capable of inhibiting Na+/H+ antiporter. Thus, increased IGF-1 may increase the development of heart failure via uncontrolled Na+/H+ antiporter hyperactivity-mediated increased calcium transient. Increased T4 protects cardiac tissue following I/R injury. Panel B. Arrhythmogenic signaling of dynorphins. Once a threshold is reached (30–50 μM), dynorphins induce arrhythmias through PKC- and IP3 - dependent mechanisms. Lastly, inhibition of Na+/K+ ATPase by Dyn leads to arrhythmias via intracellular calcium mobilization and activation of PKC -dependent Ca2+signaling pathway. The flow of physiological changes that require further investigations are shown in dashed arrows. BP; blood pressure, CRH; corticotropic-releasing hormone, Epi; epinephrine, FFAs; free fatty acids, HR; heart rate, IGF-1; insulin-like growth factor 1, IP3; NE; norepinephrine, PKC; protein kinase C, SER; sarco/endoplasmic reticulum-associated calcium storage organelle, T4; thyroxine.
